Pathway figure: Network Pharmacology‐Based Study on the Active Component and Mechanism of the Anti-Gastric-Cancer Effect of Herba Sarcandrae
Paper: Network Pharmacology‐Based Study on the Active Component and Mechanism of the Anti-Gastric-Cancer Effect of Herba Sarcandrae. Li Han, et al. J Healthc Eng. 2021;2021:3001131. PMC8626172, F8
Possible Homo sapiens genes, matched automatically to the figure's text: IL6, PRKCB, CLDN4, COL1A1, HSPB1, CYP1B1, CCL2, SERPINE1, CXCL2, CCNB1, HMOX1, VCAM1, CXCL10, MYC, SELE, CCNA2, PTGER3, PLAU, PTGS2, COL3A1, MMP9, ICAM1
Possible Mus musculus genes, matched automatically to the figure's text: Il6, Prkcb, Cldn4, Col1a1, Hspb1, Cyp1b1, Ccl2, Serpine1, Cxcl2, Ccnb1, Hmox1, Vcam1, Cxcl10, Myc, Sele, Ccna2, Ptger3, Plau, Ptgs2, Col3a1, Mmp9, Icam1

Caption: Gene pathway network of Herba Sarcandrae against gastric cancer. The topological analysis of 20 pathways and 23 genes was carried out with betweenness centrality. The blue round rectangle represents target genes and the pink V-shapes represent pathways. Big size represents the larger betweenness centrality.
